Decrease, GLUT4
Key event 1949, AOP-Wiki

Level of organisation: Cellular
Upstream events: Increase, TNF
Downstream events: Decrease, Glucose uptake

Part of:
- Increased tumor necrosis factor (TNF) leading to increased risk of gestational diabetes mellitus (GDM) (AOP 431, as key event)